The exon 38-containing ARHGEF11 splice isoform is differentially expressed and is required for migration and growth in invasive breast cancer cells
The exon 38-containing ARHGEF11 splice isoform is differentially expressed and is required for migration and growth in invasive breast cancer cells. Masahiko Itoh, et al. Oncotarget. 2017 Nov 3;8(54):92157-92170. PMC5696171, Figure 6

In basal-subtype breast cancer cells, expression of ARHGEF1-exon38(+) inhibits tight junctions, while expression of E-cadherin promotes expression of adherens junctions. Promotion of cell-cell adhesion by either pathway in this cell type leads to increased activity of signaling pathways that block apoptosis and increase proliferation, driving the malignant phenotype.

Automatic matches of the figure's words to Homo sapiens gene names (unchecked): MAPK11, MAPK12, CDH1, CDKN1B, MAPK14, ARHGEF11, MAPK13
